alg1, ALG1, chitobiosyldiphosphodolichol beta-mannosyltransferase (Danio rerio)
============================================================

Lipid-related gene in the LIPID MAPS Proteome Database (LMP011582). Gene ID 334161. UniProt Q7SXK9.

Synonyms: zgc:66221; wu:fi34b12
GO function: transferase activity, transferring glycosyl groups (IEA)
Domains: Asparagine-linked glycosylation protein 1-like